Gene cluster studied by experiment.
Organism: Bacteroides cellulosilyticus
Genome: CP012801.1, 5567610-5593852
Loci: BcellWH2_04296-BcellWH2_04307
Evidence: RNA-Seq
PMID: 23976882

Genes in order:

BcellWH2_04296, 1-3135 (+): transporter, TC 1.B.14.6.1
BcellWH2_04297, 3147-5015 (+): SusD family protein
BcellWH2_04298, 5046-7874 (+): hypothetical protein
BcellWH2_04299, 7919-9715 (+): SusD family protein
BcellWH2_04300, 9769-10791 (+): hypothetical protein
BcellWH2_04301, 10824-12989 (+): CAZyme, GH10
BcellWH2_04302 (xylI_1), 13241-14356 (+): CAZyme, GH10
BcellWH2_04303, 14511-16478 (+): CAZyme, GH5_21
BcellWH2_04304 (xynZ_1), 16593-17474 (+): CAZyme, CE1
BcellWH2_04305 (axe1-6A_3), 17508-20732 (+): CAZyme, CE6 + GH95
BcellWH2_04306, 20774-22027 (+): CAZyme, GH8
BcellWH2_04307 (tmoS_23), 22131-26243 (-): transcription factor, HTH_AraC,HTH_AraC,HTH_AraC,DBD-SUPERFAMILY + 0036286,DBD-SUPERFAMILY + 0035607,DBD-SUPERFAMILY + 0035607

Together, these records describe xylan degradation locus of Bacteroides cellulosilyticus (PUL0262).